MNXR146849: cytochrome-b5 reductase

Reaction: NADH + 2 Ferricytochrome b5 = 2 Ferrocytochrome b5 + NAD(+)
Not balanced or not checked.
Compounds:
- NADH (MNXM10; chebi:57945), C21H27N7O14P2, charge -2, SMILES NC(=O)C1=CN([C@@H]2O[C@H](COP(=O)([O-])OP(=O)([O-])OC[C@H]3O[C@@H](N4C=NC5=C4N=CN=C5N)[C@H](O)[C@@H]3O)[C@@H](O)[C@H]2O)C=CC1
- Ferricytochrome b5 (MNXM726599; sabiorkM:2207)
- Ferrocytochrome b5 (MNXM726618; sabiorkM:2210)
- NAD(+) (MNXM8; chebi:57540), C21H26N7O14P2, charge -1, SMILES NC(=O)C1=CC=C[N+]([C@@H]2O[C@H](COP(=O)([O-])OP(=O)([O-])OC[C@H]3O[C@@H](N4C=NC5=C4N=CN=C5N)[C@H](O)[C@@H]3O)[C@@H](O)[C@H]2O)=C1
EC numbers: 1.6.2.2 (cytochrome-b5 reductase)

The same reaction in each source database:
- SABIO-RK 681: NADH + H+ + 2 Ferricytochrome b5 = NAD+ + 2 Ferrocytochrome b5
